ExTreg generation
Mechanisms of exTreg Induction. Vikas Saxena, et al. Eur J Immunol. ;51(8):1956-1967. PMC8338747, F1

Treg conversion to exTregs involves inhibition of CD25 and Foxp3 expression. The signaling pathways, transcription factors, and cytokines or chemokines, and their receptors that are involved in exTreg conversion are shown, along with factors responsible for the maintenance of Foxp3 stability in Tregs. (A) TCR activation induces PI3K/AKT/mTOR signaling which inhibits CD25 expression. mTOR induces proteasomal degradation of Foxp3 through E3 ubiquitin ligase Stub-1 and thus represses Foxp3/PTEN mediated inhibition of PI3K (, ). Foxp3 mediated upregulation of PTEN is important for Treg stability. (B) The anti-inflammatory factor DEL-1 binding to integrin receptor αvβ3 on Tregs induces heterodimerization of the transcription factors RUNX1-CBFβ. This heterodimer binds to the CNS2 region of the Foxp3 promoter to induce Foxp3 expression and inhibit Eomes transcription, thus preventing Eomes mediated Foxp3 suppression (). (C) The proinflammatory cytokine IL-6 binds to its receptor, IL-6R, to induce JAK2/STAT3 signaling. IL-6 induces expression of DNMT3a, which binds to and induces methylation of the Foxp3 enhancer region, inhibiting Foxp3 expression. Transcription factor Blimp1 inhibits DNMT3a transcription and maintains Treg stability (). (D) Alarmin IL-33 binds to its cognate receptor, ST2, induces GATA3 recruitment to the Foxp3 and St2 promoters, amplifying stable Foxp3 expression. IL-23 inhibits IL-33/ST2 signaling. Alarmin IL-1 inhibits Foxp3 expression via the mTORC1/HIF1α pathway (). Created with BioRender.com.

Automatic matches of the figure's words to Homo sapiens gene names (unchecked): MTOR, STUB1, PTEN, FOXP3, RUNX1, CBFB, EOMES, JAK2, STAT3, DNMT3A, IL33, GATA3, ST2, HIF1A
